BCKDHA (branched chain keto acid dehydrogenase E1, alpha polypeptide)
Signalling relations curated in SPIKE. Organism: Homo sapiens.

Member of: branched-chain alpha-ketoacid dehydrogenase E1 com (complex)
Interacts with: BCKDK (Y2H) [PMID 17145710, 17353931]; BCKDHB (Y2H) [PMID 12902323, 17145710]; ACTN2 (IP) [PMID 16713569]